Relations of Homo sapiens LINC00304 in Comparative Toxicogenomics Database, through Pathway Commons
This database curates links between chemicals and genes. Its gene-to-gene pairs are inferred by rule, often only because both genes are linked to the same chemical, so the cited papers may not show a direct effect.

LINC00304 has its expression controlled by NOG [PMID 27188386].
LINC00304 is affected by Aflatoxin B2 alpha [PMID 30157460]; Arsenic Trioxide [PMID 26705709]; Copper [PMID 20971185]; Silver [PMID 26551752]; Zinc deficiency [PMID 18593933]; aflatoxin B1 [PMID 30157460]; aristolochic acid A [PMID 33212167]; benzo[a]pyrene [PMID 27901495, 30157460]; benzo[e]pyrene [PMID 30157460]; butanal [PMID 26079696]; cisplatin [PMID 27392435]; dorsomorphin [PMID 27188386]; methapyrilene [PMID 30157460]; methylmercury chloride [PMID 28001369]; naphthoquinone [PMID 23811387]; p-chloromercuribenzoic acid [PMID 26272509, 27188386]; paracetamol [PMID 21420995]; propanal [PMID 26079696]; silicon dioxide [PMID 25895662]; valproic acid [PMID 29154799].